Organism: Streptococcus agalactiae serotype Ia (strain ATCC 27591 / A909 / CDC SS700)

Member: Phosphate acyltransferase, gene plsX (SAK_0055), UniProt Q3K405, EC 2.3.1.274
  a fatty acyl-[ACP] + phosphate = an acyl phosphate + holo-[ACP] [RHEA:42292]
  Location: Cytoplasm
  Function: Catalyzes the reversible formation of acyl-phosphate (acyl-PO(4)) from acyl-[acyl-carrier-protein] (acyl-ACP). This enzyme utilizes acyl-ACP as fatty acyl donor, but not acyl-CoA.
  Evidence for the pathway: by sequence model
Member: Glycerol-3-phosphate acyltransferase, gene plsY (SAK_1244), UniProt Q3K0U5, EC 2.3.1.275
  an acyl phosphate + sn-glycerol 3-phosphate = a 1-acyl-sn-glycero-3-phosphate + phosphate [RHEA:34075]
  Location: Cell membrane; Multi-pass membrane protein
  Function: Catalyzes the transfer of an acyl group from acyl-phosphate (acyl-PO(4)) to glycerol-3-phosphate (G3P) to form lysophosphatidic acid (LPA). This enzyme utilizes acyl-phosphate as fatty acyl donor, but not acyl-CoA or acyl-ACP.
  Evidence for the pathway: by sequence model

Pathway: phospholipid metabolism (lipid metabolism) in Streptococcus agalactiae serotype Ia (strain ATCC 27591 / A909 / CDC SS700).
